Pathway figure: Metabolomics in rheumatoid arthritis: Advances and review
Paper: Metabolomics in rheumatoid arthritis: Advances and review. Lingxia Xu, et al. Front Immunol. 2022;13:961708. PMC9404373, F1
Text mining of the figure suggests these Homo sapiens genes: HK2, PC, PDC, LOX, MMP9, IL1B, STAT3, FGFR2
Text mining of the figure suggests these Mus musculus genes: Hk2, pc, Pdc, Lox, Mmp9, Stat3

Caption: Alternations of metabolic pathways participate in the pathogenesis of rheumatoid arthritis. In the hypoxia microenvironment, HIF-1α promotes the expression of glucose transporter 1 and activation of hexokinase 2, phosphofructokinase-1, and pyruvate kinase M2 in glycolysis. Glucose transported across the cell membranes by glucose transporter 1 then converted to pyruvate and generates two molecules of ATP. Glucose 6-phosphate from glycolysis enters the PPP to produce ribose 5-phosphate and nicotinamide adenine dinucleotide phosphate. Pyruvate is transformed into acetyl-coenzyme A and oxaloacetate and enters the TCA cycle in the mitochondria. AA can be derived from membrane phospholipids in hypoxia and inflammatory environments. AA oxidized to thromboxanes and prostaglandins such as prostaglandin E2 by cyclooxygenase, or leukotrienes and HETEs by lipoxygenase promotes leukocyte infiltration. Arginine, proline, and glutamine can be converted into α-ketoglutaric acid and participate in the TCA cycle. Metabolite changes in RA can promote cytokine secretion, increasing the expression of vascular endothelial growth factor, fibroblast growth factor receptor-2, MMP9, MMP2, and activated signal transducer and activator of transcription phosphorylation along with leukocyte infiltration. Red (up) arrow indicates up-regulated metabolites and green (down) arrow indicates down-regulated metabolites. The figure was drawn by using Figdraw. AA, Arachidonic acid; α-KG, α- Ketoglutarate; ATP, Adenosine Triphosphate; FGFR-2, Fibroblast Growth Factor Receptor 2; G6P, Glucose 6 Phosphatase; GLUT, Glucose Transporters; HIF-1, Hypoxia Inducible Factor-1; HK2, Hexokinase 2; IL-1β, Interleukin-1β; IL-10, Interleukin-10; IL-17, Interleukin-17; LDHl, Lactate Dehydrogenase; LOX, lipoxygenase; LTs, Leukotrienes; MMP2, Matrix Metalloproteinases2; MMP9, Matrix Metalloproteinases9; NADPH, Nicotinamide Adenine Dinucleotide Phosphate; PC, pyruvate carboxylase; PDC, pyruvate dehydrogenase complex; PEG2, Prostaglandin E2; PFK1, Phosphofructokinase-1; PKM2, Pyruvate Kinase M2; PPP, Pentose Phosphate Pathway; R5P, ribulose 5-phosphate; STAT3, Signal Transducer and Activator of Transcription 3; TCA, Tricarboxylic Acid; TXs, Thromboxane; VEGF, Vascular Endothelial Growth Factor.
